Automatic matches of the figure's words to Homo sapiens gene names (unchecked): HES1, NOTCH3, ATOH1, NOTCH4, CDX2, HES5, HES7, HES4, NOTCH2, NOTCH1, HES3, HES2, HES6

Caption: A simplified scheme of the correlation between Notch signaling components and CDX2 amounts determined in the study with and without inhibition by DCA and DAPT. Left, γ-secretase inhibitor DAPT decreases the amounts of Notch1C, inhibits Hrt/Hes, increases the amounts of Hath1 and CDX2 and probably leads to goblet cells production. Right, inhibition of the pathway by DCA (an unknown mechanism) decreases the total amounts of Notch receptors, thereby reducing the amounts of Notch1C, inhibits production of Hes/Hrt, increases amounts of Hath1 and CDX2, and may lead to goblet cells. An arrow indicates activation and a blocked arrow indicates inhibition. Broken arrow, suggested processes.
Paper: Pathogenesis of Barrett’s esophagus: Bile acids inhibit the Notch signaling pathway with induction of CDX2 gene expression in human esophageal cells. David J. Morrow, et al. Surgery. ;146(4):714-722. PMC3371765, Fig 8
Pathway figure: Simplified scheme of the correlation between Notch signaling components and CDX2 amounts determined in the study with and without inhibition by DCA and DAPT
